Target: kallikrein related peptidase 3
Class: enzyme
Family: S1: Chymotrypsin
Genes: human KLK3; mouse Klk1b27

Ligands:
1. compound 20 [PMID: 23692593] (inhibitor, inhibition; pKi 7.1; human; PMID 23692593)